Regulon: NrdR regulon
Species: Staphylococcus aureus subsp. aureus N315
Database: RegPrecise 3
Biological process: Deoxyribonucleotide biosynthesis
Effector: Deoxyribonucleotides
Regulator family: NrdR
Regulator locus tag: SA1509
Regulog: NrdR - Staphylococcaceae
Regulator type: Transcription factor
Regulation mode: repressor
Size: 5 genes in 2 operons
Method: comparative genomics reconstruction; positions are relative to the first gene's start codon

Regulated operons:
Operon nrdD-nrdG
  Sites: ATACTATATATAGTGG at -59 (score 5.7); ACACAATATATAGGAA at -26 (score 4.9)
  nrdD (SA2410): anaerobic ribonucleoside-triphosphate reductase
  nrdG (SA2409): anaerobic ribonucleoside-triphosphate reductase activating protein
Operon nrdI-nrdE-nrdF
  Sites: ACACATAATATAGTGT at -396 (score 4.8); ACACAATATCTTGTGT at -364 (score 5.7); ATACTACATATAGTGA at -212 (score 4.9)
  nrdI (SA0685): NrdI protein involved in ribonucleotide reduction
  nrdE (SA0686): ribonucleotide-diphosphate reductase alpha subunit
  nrdF (SA0687): ribonucleotide-diphosphate reductase beta subunit
